Organism: Bos taurus
Type: enzyme
General function: Energy production and conversion

Associated metabolites:
Hydrogen

Protein: ATP synthase (UniProt Q862U3, BMDBP00755)